ADRA1A
Organism: Homo sapiens
Protein name: Alpha-1A adrenergic receptor

Ligands in cell-cell communication lists:
- BMP1 (Bone morphogenetic protein 1): listed by NicheNet v1, Qiao 2014; predicted
- DBH (Dopamine beta-hydroxylase): listed by HPMR (via LIANA), NicheNet v2
- DBH+SLC18A1: listed by CellChatDB v2, OmniPath ligrecextra; Noradrenaline signalling; non-protein signaling; PMID 29733063
- DBH+SLC18A2: listed by CellChatDB v2, OmniPath ligrecextra; Noradrenaline signalling; non-protein signaling; PMID 29733063
- DBH+SLC6A2: listed by CellChatDB v2, OmniPath ligrecextra; Noradrenaline signalling; non-protein signaling; PMID 29733063
- Epinephrine: listed by MEBOCOST, MetaLinksDB; metabolite receptor; metabolite activation
- Norepinephrine: listed by MEBOCOST, MetaLinksDB; metabolite receptor; metabolite activation; metabolite binding; score 977
- PNMT (Phenylethanolamine N-methyltransferase): listed by OmniPath ligrecextra, Pavlicev 2017
- PNMT+SLC18A1: listed by CellChatDB v2, OmniPath ligrecextra; Adrenaline signalling; non-protein signaling; PMID 32514148
- PNMT+SLC18A2: listed by CellChatDB v2, OmniPath ligrecextra; Adrenaline signalling; non-protein signaling; PMID 32514148
- (-)-Morphine: listed by MetaLinksDB; metabolite binding; score 382
- 2-Arachidonyl Glycerol ether: listed by MetaLinksDB; metabolite binding; score 205
- AGT (Angiotensinogen): listed by NicheNet v1; predicted
- AVP (Vasopressin-neurophysin 2-copeptin): listed by NicheNet v1; predicted
- Acepromazine: listed by MetaLinksDB; metabolite pred_bind; score 835; metabolite binding; metabolite inhibition
- Acetaldehyde: listed by MetaLinksDB; metabolite binding; score 322
- Acetylcholine: listed by MetaLinksDB; metabolite activation; score 921
- Adenosine: listed by MetaLinksDB; metabolite binding; score 237
- Adrenaline (made or released through PNMT+SLC18A1): listed by CellPhoneDB v5; Signaling by Adrenaline; ligand-receptor
- Adrenaline (made or released through PNMT+SLC18A2): listed by CellPhoneDB v5; Signaling by Adrenaline; ligand-receptor
- Alfentanil: listed by MetaLinksDB; metabolite binding; score 273
- Amitriptyline: listed by MetaLinksDB; metabolite binding; score 981; metabolite inhibition
- Amoxapine: listed by MetaLinksDB; metabolite binding; score 856; metabolite inhibition
- Amphetamine: listed by MetaLinksDB; metabolite binding; score 826; score 870; metabolite activation
- Anandamide: listed by MetaLinksDB; metabolite binding; score 211
- CCK (Cholecystokinin): listed by NicheNet v1; predicted
- Carvedilol: listed by MetaLinksDB; metabolite pred_bind; score 933; metabolite binding; metabolite inhibition
- Chlorpromazine: listed by MetaLinksDB; metabolite binding; score 980; metabolite inhibition
- Ciprofloxacin: listed by MetaLinksDB; metabolite binding; score 282
- Clenbuterol: listed by MetaLinksDB; metabolite binding; score 276
- Cyclohexylamine: listed by MetaLinksDB; metabolite binding; score 307
- D-Mannose: listed by MetaLinksDB; metabolite binding; score 322
- Desipramine: listed by MetaLinksDB; metabolite binding; score 977; metabolite inhibition
- Dobutamine: listed by MetaLinksDB; metabolite binding; score 395
- Dopamine: listed by MetaLinksDB; metabolite binding; score 332; score 331
- Doxepin: listed by MetaLinksDB; metabolite binding; score 800; metabolite inhibition
- EDN1 (Endothelin-1): listed by NicheNet v1; predicted
- EDN2 (Endothelin-2): listed by NicheNet v1; predicted
- EDN3 (Endothelin-3): listed by NicheNet v1; predicted
- Epi (made or released through TH+DDC+DBH+PNMT+SLC18A1+SLC18A2): listed by NeuronChatDB; Neurotransmitter
- Epinephrine (made or released through PNMT): listed by CellPhoneDB v5; Signaling by Epinephrine; ligand-receptor
- F2 (Prothrombin): listed by NicheNet v1; predicted
- GAST (Gastrin): listed by NicheNet v1; predicted
- GCG (Pro-glucagon): listed by NicheNet v1; predicted
- GHRL (Appetite-regulating hormone): listed by NicheNet v1; predicted
- GNRH1 (Progonadoliberin-1): listed by NicheNet v1; predicted
- GRP (Gastrin-releasing peptide): listed by NicheNet v1; predicted
- Glycine: listed by MetaLinksDB; metabolite binding; score 283
- HCRT (Hypocretin neuropeptide precursor): listed by NicheNet v1; predicted
- Histamine: listed by MetaLinksDB; metabolite binding; score 935; metabolite activation
- Levonorgestrel: listed by MetaLinksDB; metabolite binding; score 800
- Maprotiline: listed by MetaLinksDB; metabolite binding; score 853; metabolite inhibition
- N-Desmethylvenlafaxine: listed by MetaLinksDB; metabolite binding; score 448
- NE (made or released through TH+DDC+DBH+SLC18A1+SLC18A2): listed by NeuronChatDB; Neurotransmitter
- NMB (Neuromedin-B): listed by NicheNet v1; predicted
- NPFF (Pro-FMRFamide-related neuropeptide FF): listed by NicheNet v1; predicted
- NTS (Neurotensin/neuromedin N): listed by NicheNet v1; predicted
- Noradrenaline (made or released through DBH+SLC18A1): listed by CellPhoneDB v5; Signaling by Noradrenaline; ligand-receptor
- Noradrenaline (made or released through DBH+SLC18A2): listed by CellPhoneDB v5; Signaling by Noradrenaline; ligand-receptor
- Noradrenaline (made or released through DBH+SLC6A2): listed by CellPhoneDB v5; Signaling by Noradrenaline; ligand-receptor
- Nortriptyline: listed by MetaLinksDB; metabolite binding; score 978; metabolite inhibition
- OXT (Oxytocin-neurophysin 1 proprotein): listed by NicheNet v1; predicted
- Oxymetazoline: listed by MetaLinksDB; metabolite binding; score 986; metabolite activation
- PA(16:0/16:0): listed by MetaLinksDB; metabolite binding; score 322
- PE(16:0/16:0): listed by MetaLinksDB; metabolite binding; score 322
- PMCH (Pro-MCH): listed by NicheNet v1; predicted
- PROK1 (Prokineticin-1): listed by NicheNet v1; predicted
- Palmitic acid: listed by MetaLinksDB; metabolite binding; score 945; metabolite activation
- Polyoxyethylene 40 monostearate: listed by MetaLinksDB; metabolite binding; score 287
- Prazosin: listed by MetaLinksDB; metabolite binding; score 999; metabolite inhibition
- Prostaglandin E1: listed by MetaLinksDB; metabolite binding; score 271
- Prostaglandin E2: listed by MetaLinksDB; metabolite binding; score 928
- QRFP (Orexigenic neuropeptide QRFP): listed by NicheNet v1; predicted
- Retinal: listed by MetaLinksDB; metabolite binding; score 322
- SAA1 (Serum amyloid A-1 protein): listed by NicheNet v1; predicted
- Serotonin: listed by MetaLinksDB; metabolite binding; score 934
- TRH (Pro-thyrotropin-releasing hormone): listed by NicheNet v1; predicted
- Tamsulosin: listed by MetaLinksDB; metabolite binding; score 999; metabolite inhibition
- Thioproperazine: listed by MetaLinksDB; metabolite binding; score 850; metabolite inhibition
- Thromboxane A2: listed by MetaLinksDB; metabolite inhibition; score 942
- Thymidine: listed by MetaLinksDB; metabolite binding; score 205
- Trazodone: listed by MetaLinksDB; metabolite binding; score 937; metabolite inhibition
- Trehalose: listed by MetaLinksDB; metabolite binding; score 322
- UTS2 (Urotensin-2): listed by NicheNet v1; predicted
- UTS2B (Urotensin-2B): listed by NicheNet v1; predicted
- Uridine 5'-diphosphate: listed by MetaLinksDB; metabolite binding; score 917
- Valsartan: listed by MetaLinksDB; metabolite binding; score 417; metabolite activation
- XCL1 (Lymphotactin): listed by NicheNet v1; predicted
- XCL2 (Cytokine SCM-1 beta): listed by NicheNet v1; predicted
- Xylometazoline: listed by MetaLinksDB; metabolite binding; score 901; metabolite activation
- beta-Ionone: listed by MetaLinksDB; metabolite binding; score 322